Ligustilide
KEGG compound C16987

Properties:
* Formula: C12H14O2
* Exact mass: 190.0994
* Mol weight: 190.24

Cross-references:
* CAS: 4431-01-0
* PubChem: 96023473
* ChEBI: 68232
* KNApSAcK: C00032553
* J-GLOBAL: J13.440F
